TBX6
Organism: Homo sapiens
Identifier: O95947
Protein name: T-box transcription factor TBX6

Regulation collected from pathway and interaction resources:
- SMAD6 (SMAD family member 6) inhibits TBX6 [SIGNOR; PMID 19561075]
- SMURF1 (E3 ubiquitin-protein ligase SMURF1) inhibits TBX6 [SIGNOR; PMID 19561075]
- RBPJ (Recombining binding protein suppressor of hairless) induces transcription of TBX6 [TFactS; PMID 15864811]
- Binding partners, no direction known: HSFY1 [HuRI, IntAct; PMID 24722188, 25416956, 32296183]; RBPMS [HuRI, IntAct; PMID 24722188, 32296183]; TOX4 [HuRI, IntAct; PMID 24722188, 25416956, 32296183]

Intercellular roles and location: intracellular